Rho/ROCK/MRTF/SRF transcription pathway and its upstream regulation by the actin cytoskeleton in liver fibrosis
Mechanosignaling via Integrins: Pivotal Players in Liver Fibrosis Progression and Therapy. Aigul Sharip, et al. Cells. 2025 Feb;14(4). PMC11854242, F4

The Rho/ROCK/MRTF/SRF transcription pathway and its upstream regulation by the actin cytoskeleton in liver fibrosis. MRTFs (MRTF-A/MRTF-B) are transcriptional coactivators regulated by the ratio of F-actin to G-actin. Cytosolic G-actin binds MRTF masking a nuclear localization sequence. The activation of small RHAs by specific GEFs promotes F-actin polymerization via the RhoA effectors ROCK 1 and ROCK2, thereby reducing the cytosolic G-actin pool. This causes G-actin to dissociate from MRTF, unmasking the nuclear localization sequence, thereby allowing MRTF to translocate into the nucleus. MRTF binds the transcription factor SRF, forming the MRTF/SRF complex, which induces gene expression by binding SRE response elements. This, in turn, activates the transcription of genes encoding a subset of contractile proteins and fibrosis-associated proteins. Upstream activators of the pathway are biomechanical forces transduced by integrins, certain GPCRs, and TGF-β. Abbreviations: AngII, angiotensin II; COL1A1, collagen type I alpha 1; CTGF, connective tissue growth factor; ECM, extracellular matrix; ET-1, endothelin-1; FAK, focal adhesion kinase; FN1, fibronectin 1; HSC, hepatic stellate cell; LPA, lysophosphatidic acid; MLC, myosin light chain; RHO-GEF, Rho guanine nucleotide exchange factor; S1P, sphingosine-1-phosphate; ACTA2, smooth muscle actin (SMA); SRF, serum response factor; TGF-β, transforming growth transforming growth factor beta. The compounds that can influence some stages of the Hippo/YAP/TAZ pathway are highlighted in red. (Created with BioRender.com, accessed on 5 February 2025)

Possible Homo sapiens genes, matched automatically to the figure's text: LPA, RHOA, ROCK1, ROCK2, SRC, SRF, COL1A1
